CCL23: innate immunity interactions
Curated in InnateDB. Organism: Homo sapiens.

CCL23 interacts with CCR1 (physical association). competition binding, pro-B cell, peripheral blood, PMID 12381680; unspecified method, monocyte, peripheral blood, PMID 15905581; fluorescence technology, osteosarcoma cell line, PMID 9558365
CCL23 interacts with FPR2 (physical association). competition binding, PMID 17513790